Curated chemical-gene interactions, Comparative Toxicogenomics Database (part 5 of 5)
Organism: Mus musculus

- [bafilomycin A1 co-treated with the compound] results in increased positive regulation of autophagosome assembly, in Dopaminergic Neurons, Hybrid Cells (PMID 26031332)
- bafilomycin A1 promotes the reaction [the compound results in increased positive regulation of autophagosome assembly], in Dopaminergic Neurons, Hybrid Cells (PMID 26031332)
- dorsomorphin inhibits the reaction [the compound results in increased positive regulation of autophagosome assembly], in Dopaminergic Neurons, Hybrid Cells (PMID 26031332)
- [Metformin co-treated with the compound] results in increased positive regulation of autophagosome assembly, in Dopaminergic Neurons, Hybrid Cells (PMID 26031332)
- the compound results in increased positive regulation of autophagosome assembly, in Dopaminergic Neurons, Hybrid Cells (PMID 26031332)
- SESN2 protein promotes the reaction [the compound results in increased positive regulation of autophagosome assembly], in Dopaminergic Neurons, Hybrid Cells (PMID 26031332)
- 7-Ala-angiotensin (1-7) inhibits the reaction [angiotensin I (1-7) inhibits the reaction [the compound results in increased positive regulation of cell death]], in Brain, Neurons, Cell Line (PMID 29665408)
- angiotensin I (1-7) inhibits the reaction [the compound results in increased positive regulation of cell death], in Brain, Neurons, Cell Line (PMID 29665408)
- Ascorbic Acid inhibits the reaction [the compound results in increased positive regulation of cell death], in Dopaminergic Neurons, Cell Line (PMID 27510327)
- bafilomycin A1 inhibits the reaction [SESN2 protein inhibits the reaction [the compound results in increased positive regulation of cell death]], in Dopaminergic Neurons, Hybrid Cells (PMID 26031332)
- Dopamine deficiency inhibits the reaction [the compound results in increased positive regulation of cell death], in Dopaminergic Neurons, Cell Line (PMID 27510327)
- dorsomorphin inhibits the reaction [SESN2 protein inhibits the reaction [the compound results in increased positive regulation of cell death]], in Dopaminergic Neurons, Hybrid Cells (PMID 26031332)
- [lipopolysaccharide, E. coli O26-B6 co-treated with IFNG protein] promotes the reaction [the compound results in increased positive regulation of cell death], in Neuroglia, Cells, Cultured (PMID 30686998)
- Piperonyl Butoxide inhibits the reaction [the compound results in increased positive regulation of cell death], in Hepatocytes, Cell Line, Tumor (PMID 9282833)
- Resveratrol inhibits the reaction [the compound affects positive regulation of cell death], in Neuroglia, Cells, Cultured (PMID 23593274)
- Rifampin inhibits the reaction [the compound results in increased positive regulation of cell death], in Microglia, Cell Line, Transformed (PMID 26086368)
- the compound affects positive regulation of cell death, in Neuroglia, Cells, Cultured (PMID 23593274)
- the compound results in increased positive regulation of cell death, in Hepatocytes, Cell Line, Tumor (PMID 9282833)
- the compound results in increased positive regulation of cell death, in Neural Stem Cells, Cell Line, Tumor (PMID 9282833)
- the compound results in increased positive regulation of cell death, in Dopaminergic Neurons, Hybrid Cells (PMID 26031332)
- the compound results in increased positive regulation of cell death, in Dopaminergic Neurons, Cell Line (PMID 27510327)
- the compound results in increased positive regulation of cell death, in Microglia, Cell Line, Transformed (PMID 26086368)
- the compound results in increased positive regulation of cell death, in Brain, Neurons, Cell Line (PMID 29665408)
- the compound results in increased positive regulation of cell death, in Neuroglia, Cells, Cultured (PMID 30686998)
- SESN2 protein inhibits the reaction [the compound results in increased positive regulation of cell death], in Dopaminergic Neurons, Hybrid Cells (PMID 26031332)
- the compound results in increased positive regulation of cellular extravasation, in Liver, Leukocytes (PMID 32937126)
- NLRP3 gene mutant form inhibits the reaction [the compound results in increased positive regulation of cytokine production involved in inflammatory response], in Substantia Nigra (PMID 28903492)
- the compound results in increased positive regulation of cytokine production involved in inflammatory response, in Substantia Nigra (PMID 28903492)
- AKT activator SC79 inhibits the reaction [the compound results in increased positive regulation of cytolysis], in Dopaminergic Neurons, Cells, Cultured (PMID 31342299)
- Luteolin inhibits the reaction [the compound results in increased positive regulation of cytolysis], in Microglia, Cell Line, Transformed (PMID 30207190)
- the compound results in increased positive regulation of cytolysis, in Dopaminergic Neurons, Cells, Cultured (PMID 31342299)
- the compound results in increased positive regulation of cytolysis, in Microglia, Cell Line, Transformed (PMID 30207190)
- the compound inhibits the reaction [Potassium Chloride results in increased positive regulation of cytosolic calcium ion concentration], in Neurons, Hybrid Cells (PMID 28774849)
- the compound results in increased positive regulation of ferroptosis, in Neural Stem Cells (PMID 35919817)
- the compound inhibits the reaction [Aminooxyacetic Acid promotes the reaction [[Glucose results in increased positive regulation of glycolytic process] which results in increased abundance of Glyceraldehyde 3-Phosphate metabolite]], in Liver, Hepatocytes, Cells, Cultured (PMID 31974165)
- Resveratrol inhibits the reaction [the compound affects positive regulation of inflammatory response], in Microglia, Cell Line (PMID 23593274)
- the compound affects positive regulation of inflammatory response, in Microglia, Cell Line (PMID 23593274)
- the compound inhibits the reaction [Acetaminophen results in increased positive regulation of inflammatory response], in Kidney (PMID 30099449)
- the compound inhibits the reaction [[lipopolysaccharide, E. coli O26-B6 co-treated with IFNG protein] results in increased positive regulation of inflammatory response], in Neuroglia, Cells, Cultured (PMID 30686998)
- Minocycline inhibits the reaction [the compound results in increased positive regulation of lipid catabolic process], in Brain, Hippocampus, Cerebral Cortex (PMID 33402167)
- pexidartinib inhibits the reaction [the compound results in increased positive regulation of lipid catabolic process], in Brain, Hippocampus, Cerebral Cortex (PMID 33402167)
- the compound results in increased positive regulation of lipid catabolic process, in Brain, Hippocampus, Cerebral Cortex (PMID 33402167)
- Metformin inhibits the reaction [the compound results in increased positive regulation of microglial cell activation], in Substantia Nigra (PMID 32189544)
- Minocycline inhibits the reaction [the compound results in increased positive regulation of microglial cell activation], in Brain, Hippocampus, Cerebral Cortex (PMID 33402167)
- the compound results in increased positive regulation of microglial cell activation, in Substantia Nigra (PMID 32189544)
- the compound results in increased positive regulation of microglial cell activation, in Brain, Hippocampus, Cerebral Cortex (PMID 33402167)
- the compound results in increased positive regulation of mitochondrial depolarization, in Mitochondria, Liver (PMID 26358042)
- Acetylcysteine inhibits the reaction [the compound results in decreased positive regulation of mitochondrial membrane potential], in Microglia, Cell Line, Transformed (PMID 26086368)
- ACOD1 protein promotes the reaction [Lipopolysaccharides inhibits the reaction [Bongkrekic Acid inhibits the reaction [the compound results in decreased positive regulation of mitochondrial membrane potential]]], in RAW 264.7 Cells (PMID 26358042)
- Bongkrekic Acid inhibits the reaction [the compound results in decreased positive regulation of mitochondrial membrane potential], in RAW 264.7 Cells (PMID 26358042)
- Bongkrekic Acid inhibits the reaction [the compound results in decreased positive regulation of mitochondrial membrane potential], in Macrophages, Cells, Cultured (PMID 26358042)
- Lipopolysaccharides inhibits the reaction [Bongkrekic Acid inhibits the reaction [the compound results in decreased positive regulation of mitochondrial membrane potential]], in RAW 264.7 Cells (PMID 26358042)
- Lipopolysaccharides inhibits the reaction [Bongkrekic Acid inhibits the reaction [the compound results in decreased positive regulation of mitochondrial membrane potential]], in Macrophages, Cells, Cultured (PMID 26358042)
- Rifampin inhibits the reaction [the compound results in decreased positive regulation of mitochondrial membrane potential], in Microglia, Cell Line, Transformed (PMID 26086368)
- the compound results in decreased positive regulation of mitochondrial membrane potential, in Neural Stem Cells, Cell Line, Tumor (PMID 25428620)
- the compound results in decreased positive regulation of mitochondrial membrane potential, in Dopaminergic Neurons, Cell Line (PMID 27510327)
- the compound results in decreased positive regulation of mitochondrial membrane potential, in RAW 264.7 Cells (PMID 26358042)
- the compound results in decreased positive regulation of mitochondrial membrane potential, in Macrophages, Cells, Cultured (PMID 26358042)
- the compound results in decreased positive regulation of mitochondrial membrane potential, in Microglia, Cell Line, Transformed (PMID 26086368)
- 5-iodo-3-((3,5-dibromo-4-hydroxyphenyl)methylene)-2-indolinone inhibits the reaction [the compound results in decreased positive regulation of myoblast fusion], in Myoblasts, Skeletal, Cells, Cultured (PMID 25827955)
- ROCK2 protein promotes the reaction [the compound results in decreased positive regulation of myoblast fusion], in Myoblasts, Skeletal, Cells, Cultured (PMID 25827955)
- the compound results in decreased positive regulation of myoblast fusion, in Myoblasts, Skeletal, Cells, Cultured (PMID 25827955)
- 7-Ala-angiotensin (1-7) inhibits the reaction [angiotensin I (1-7) inhibits the reaction [the compound results in increased positive regulation of NAD(P)H oxidase activity]], in Brain, Neurons, Cell Line (PMID 29665408)
- angiotensin I (1-7) inhibits the reaction [the compound results in increased positive regulation of NAD(P)H oxidase activity], in Brain, Neurons, Cell Line (PMID 29665408)
- the compound results in increased positive regulation of NAD(P)H oxidase activity, in Brain, Neurons, Cell Line (PMID 29665408)
- the compound results in increased positive regulation of neuron apoptotic process, in Dopaminergic Neurons, Cell Line (PMID 29458170)
- Metformin inhibits the reaction [the compound results in increased positive regulation of neuron death], in Substantia Nigra, Dopaminergic Neurons (PMID 32189544)
- NLRP3 gene mutant form inhibits the reaction [the compound results in increased positive regulation of neuron death], in Substantia Nigra, Dopaminergic Neurons (PMID 28903492)
- the compound results in increased positive regulation of neuron death, in Substantia Nigra, Dopaminergic Neurons (PMID 28903492, 32189544)
- Resveratrol inhibits the reaction [the compound affects positive regulation of nitric oxide biosynthetic process], in Microglia, Cell Line (PMID 23593274)
- the compound affects positive regulation of nitric oxide biosynthetic process, in Microglia, Cell Line (PMID 23593274)
- the compound inhibits the reaction [[lipopolysaccharide, E. coli O26-B6 co-treated with IFNG protein] results in increased positive regulation of nitric oxide biosynthetic process], in Neuroglia, Cells, Cultured (PMID 30686998)
- the compound inhibits the reaction [Lipopolysaccharides results in increased positive regulation of nitric oxide biosynthetic process], in RAW 264.7 Cells (PMID 29906494)
- the compound results in increased positive regulation of NLRP3 inflammasome complex assembly, in Microglia, Cell Line, Transformed (PMID 26086368)
- the compound inhibits the reaction [Lipopolysaccharides results in increased positive regulation of p38MAPK cascade], in RAW 264.7 Cells (PMID 29906494)
- Resveratrol inhibits the reaction [the compound affects positive regulation of phagocytosis], in Microglia, Cell Line (PMID 23593274)
- the compound affects positive regulation of phagocytosis, in Microglia, Cell Line (PMID 23593274)
- baicalein inhibits the reaction [[the compound promotes the reaction [SNCA protein binds to SNCA protein]] which results in increased positive regulation of protein homooligomerization], in Ileum (PMID 27425033)
- baicalein inhibits the reaction [[the compound promotes the reaction [SNCA protein binds to SNCA protein]] which results in increased positive regulation of protein homooligomerization], in Spinal Cord (PMID 27425033)
- baicalein inhibits the reaction [[the compound promotes the reaction [SNCA protein binds to SNCA protein]] which results in increased positive regulation of protein homooligomerization], in Mesencephalon (PMID 27425033)
- [the compound promotes the reaction [SNCA protein binds to SNCA protein]] which results in increased positive regulation of protein homooligomerization, in Ileum (PMID 27425033)
- [the compound promotes the reaction [SNCA protein binds to SNCA protein]] which results in increased positive regulation of protein homooligomerization, in Spinal Cord (PMID 27425033)
- [the compound promotes the reaction [SNCA protein binds to SNCA protein]] which results in increased positive regulation of protein homooligomerization, in Mesencephalon (PMID 27425033)
- 7-Ala-angiotensin (1-7) inhibits the reaction [angiotensin I (1-7) inhibits the reaction [the compound results in increased positive regulation of reactive oxygen species biosynthetic process]], in Brain, Neurons, Cell Line (PMID 29665408)
- Acetylcysteine inhibits the reaction [the compound results in increased positive regulation of reactive oxygen species biosynthetic process], in Microglia, Cell Line, Transformed (PMID 26086368)
- AKT activator SC79 inhibits the reaction [the compound results in increased positive regulation of reactive oxygen species biosynthetic process], in Dopaminergic Neurons, Cells, Cultured (PMID 31342299)
- angiotensin I (1-7) inhibits the reaction [the compound results in increased positive regulation of reactive oxygen species biosynthetic process], in Brain, Neurons, Cell Line (PMID 29665408)
- Ascorbic Acid inhibits the reaction [the compound results in increased positive regulation of reactive oxygen species biosynthetic process], in Dopaminergic Neurons, Cell Line (PMID 27510327)
- Dopamine deficiency inhibits the reaction [the compound results in increased positive regulation of reactive oxygen species biosynthetic process], in Dopaminergic Neurons, Cell Line (PMID 27510327)
- ITGAM gene mutant form inhibits the reaction [[the compound co-treated with Soot] results in increased positive regulation of reactive oxygen species biosynthetic process], in Neuroglia, Cells, Cultured (PMID 28283350)
- Melatonin inhibits the reaction [the compound results in increased positive regulation of reactive oxygen species biosynthetic process], in Neural Stem Cells, Cell Line, Tumor (PMID 25428620)
- Rifampin inhibits the reaction [the compound results in increased positive regulation of reactive oxygen species biosynthetic process], in Microglia, Cell Line, Transformed (PMID 26086368)
- [the compound co-treated with Soot] results in increased positive regulation of reactive oxygen species biosynthetic process, in Neuroglia, Cells, Cultured (PMID 28283350)
- the compound inhibits the reaction [Arsenic Trioxide results in increased positive regulation of reactive oxygen species biosynthetic process], in Hepatocytes, Cell Line (PMID 29095437)
- the compound inhibits the reaction [Lipopolysaccharides results in increased positive regulation of reactive oxygen species biosynthetic process], in RAW 264.7 Cells (PMID 29906494)
- the compound results in increased positive regulation of reactive oxygen species biosynthetic process, in Neural Stem Cells, Cell Line, Tumor (PMID 25428620)
- the compound results in increased positive regulation of reactive oxygen species biosynthetic process, in Dopaminergic Neurons, Cell Line (PMID 27510327)
- the compound results in increased positive regulation of reactive oxygen species biosynthetic process, in Microglia, Cell Line, Transformed (PMID 26086368)
- the compound results in increased positive regulation of reactive oxygen species biosynthetic process, in Myoblasts, Skeletal, Cells, Cultured (PMID 25827955)
- the compound results in increased positive regulation of reactive oxygen species biosynthetic process, in Brain, Neurons, Cell Line (PMID 29665408)
- the compound results in increased positive regulation of reactive oxygen species biosynthetic process, in Neurons, Hybrid Cells (PMID 28774849)
- the compound results in increased positive regulation of reactive oxygen species biosynthetic process, in Dopaminergic Neurons, Cells, Cultured (PMID 31342299)
- salubrinal inhibits the reaction [the compound results in increased positive regulation of reactive oxygen species biosynthetic process], in Neural Stem Cells, Cell Line, Tumor (PMID 25428620)
- the compound inhibits the reaction [Vitamin A results in increased positive regulation of retinoic acid receptor signaling pathway], in Embryo, Mammalian, Fibroblasts, Cell Line (PMID 30818834)
- CYBB gene mutant form inhibits the reaction [[the compound co-treated with Soot] results in increased positive regulation of superoxide anion generation], in Neuroglia, Cells, Cultured (PMID 28283350)
- ITGAM gene mutant form inhibits the reaction [[the compound co-treated with Soot] results in increased positive regulation of superoxide anion generation], in Neuroglia, Cells, Cultured (PMID 28283350)
- Resveratrol inhibits the reaction [the compound results in increased positive regulation of superoxide anion generation], in Intestinal Mucosa, Cell Line, Mitochondria (PMID 26187750)
- [the compound co-treated with Soot] results in increased positive regulation of superoxide anion generation, in Neuroglia, Cells, Cultured (PMID 28283350)
- the compound results in increased positive regulation of superoxide anion generation, in Intestinal Mucosa, Cell Line, Mitochondria (PMID 26187750)
- [the compound co-treated with Particulate Matter] results in increased protein oxidation, in Substantia Nigra (PMID 33823232)
- the compound results in increased protein oxidation, in Brain (PMID 27345029)
- Sirolimus inhibits the reaction [[the compound co-treated with Particulate Matter] results in increased protein oxidation], in Substantia Nigra (PMID 33823232)
- the compound results in increased protein ubiquitination, in Brain (PMID 27345029)
- Acetylcysteine inhibits the reaction [[APOE protein affects the susceptibility to the compound] which results in increased reactive oxygen species biosynthetic process], in Bone Marrow, Macrophages, Cells, Cultured (PMID 28728140)
- AGT protein promotes the reaction [the compound results in increased reactive oxygen species biosynthetic process], in Brain, Cell Line, Tumor (PMID 25446015)
- [APOE protein affects the susceptibility to the compound] which results in increased reactive oxygen species biosynthetic process, in Bone Marrow, Macrophages, Cells, Cultured (PMID 28728140)
- CGP 42112A inhibits the reaction [AGT protein promotes the reaction [the compound results in increased reactive oxygen species biosynthetic process]], in Brain, Cell Line, Tumor (PMID 25446015)
- PD 123319 inhibits the reaction [CGP 42112A inhibits the reaction [AGT protein promotes the reaction [the compound results in increased reactive oxygen species biosynthetic process]]], in Brain, Cell Line, Tumor (PMID 25446015)
- the compound inhibits the reaction [[Desoxycorticosterone Acetate co-treated with Sodium Chloride, Dietary] results in increased reactive oxygen species biosynthetic process], in Kidney, Mitochondria (PMID 21368743)
- the compound inhibits the reaction [[PDGFB protein binds to PDGFB protein] which results in increased reactive oxygen species biosynthetic process], in Aorta, Myocytes, Smooth Muscle, Cell Line, Transformed (PMID 30857887)
- the compound inhibits the reaction [TNF protein results in increased reactive oxygen species biosynthetic process], in Hepatocytes, Cells, Cultured (PMID 24316229)
- the compound results in increased reactive oxygen species biosynthetic process, in Brain, Cell Line, Tumor (PMID 25446015)
- tempol inhibits the reaction [[APOE protein affects the susceptibility to the compound] which results in increased reactive oxygen species biosynthetic process], in Bone Marrow, Macrophages, Cells, Cultured (PMID 28728140)
- Acetylcysteine inhibits the reaction [the compound results in increased reactive oxygen species metabolic process], in Brain, Microglia, Cell Line, Transformed (PMID 25086357)
- MAPK10 mutant form inhibits the reaction [the compound results in increased reactive oxygen species metabolic process], in Mesencephalon, Dopaminergic Neurons, Cells, Cultured (PMID 25496994)
- the compound results in increased reactive oxygen species metabolic process, in Mesencephalon, Dopaminergic Neurons, Cells, Cultured (PMID 25496994)
- the compound results in increased reactive oxygen species metabolic process, in Brain, Microglia, Cell Line, Transformed (PMID 25086357)
- the compound affects regulation of ATP metabolic process, in Dopaminergic Neurons, Cell Line (PMID 27510327)
- [the compound affects regulation of ATP metabolic process] which results in decreased abundance of Adenosine Triphosphate, in Dopaminergic Neurons, Cell Line (PMID 27510327)
- NLRP3 gene mutant form inhibits the reaction [the compound affects regulation of cytokine production involved in inflammatory response], in Serum (PMID 28903492)
- the compound affects regulation of cytokine production involved in inflammatory response, in Serum (PMID 28903492)
- BCL2 protein affects the reaction [the compound affects regulation of membrane potential], in T-Lymphocytes, Cells, Cultured (PMID 19442964)
- Ouabain promotes the reaction [the compound affects regulation of membrane potential], in T-Lymphocytes, Cells, Cultured (PMID 19442964)
- PARK7 protein affects the reaction [the compound affects regulation of membrane potential], in Substantia Nigra, Neurons (PMID 16624565)
- the compound affects regulation of membrane potential, in Substantia Nigra, Neurons (PMID 16624565)
- squamocin promotes the reaction [the compound affects regulation of membrane potential], in T-Lymphocytes, Cells, Cultured (PMID 19442964)
- kaempferol inhibits the reaction [the compound affects regulation of mitochondrial membrane potential], in Embryo, Mammalian, Cerebral Cortex, Neurons, Cells, Cultured (PMID 20594614)
- PARK7 protein affects the reaction [the compound affects regulation of mitochondrial membrane potential], in Astrocytes, Cells, Cultured (PMID 21907265)
- the compound affects regulation of mitochondrial membrane potential, in T-Lymphocytes, Cells, Cultured (PMID 19442964)
- the compound affects regulation of mitochondrial membrane potential, in Astrocytes, Cells, Cultured (PMID 21907265)
- the compound affects regulation of mitochondrial membrane potential, in Embryo, Mammalian, Cerebral Cortex, Neurons, Cells, Cultured (PMID 20594614)
- the compound results in decreased regulation of mitochondrial membrane potential, in Mesencephalon, Cells, Cultured (PMID 16580092)
- the compound inhibits the reaction [[PDGFB protein binds to PDGFB protein] which results in increased regulation of mitotic cell cycle phase transition], in Aorta, Myocytes, Smooth Muscle, Cell Line, Transformed (PMID 30857887)
- CASP2 protein affects the reaction [the compound results in increased release of cytochrome c from mitochondria], in Brain, Neurons, Cells, Cultured (PMID 21216964)
- the compound results in increased release of cytochrome c from mitochondria, in Brain, Neurons, Cells, Cultured (PMID 21216964)
- the compound results in increased response to oxidative stress, in Mesencephalon, Cells, Cultured (PMID 16580092)
- the compound results in decreased serotonin biosynthetic process, in Brain (PMID 25481089)
- carbidopa, levodopa drug combination inhibits the reaction [[the compound affects serotonin metabolic process] which results in decreased abundance of Serotonin], in Brain (PMID 31820278)
- [Curcumin co-treated with Niacin co-treated with ZM 241385] inhibits the reaction [[the compound affects serotonin metabolic process] which results in decreased abundance of Serotonin], in Brain (PMID 31820278)
- Curcumin inhibits the reaction [[the compound affects serotonin metabolic process] which results in decreased abundance of Serotonin], in Brain (PMID 31820278)
- Niacin inhibits the reaction [[the compound affects serotonin metabolic process] which results in decreased abundance of Serotonin], in Brain (PMID 31820278)
- the compound affects serotonin metabolic process, in Brain (PMID 31820278)
- [the compound affects serotonin metabolic process] which results in decreased abundance of Serotonin, in Brain (PMID 31820278)
- ZM 241385 inhibits the reaction [[the compound affects serotonin metabolic process] which results in decreased abundance of Serotonin], in Brain (PMID 31820278)
- the compound results in increased signal release, in Dopaminergic Neurons, Cell Line (PMID 29458170)
- [the compound results in increased signal release] which results in increased secretion of Biological Products, in Dopaminergic Neurons, Cell Line (PMID 29458170)
- the compound results in decreased smoothened signaling pathway, in 3T3 Cells (PMID 31652400)
- carbidopa, levodopa drug combination inhibits the reaction [the compound results in decreased succinate dehydrogenase activity], in Brain (PMID 31820278)
- Niacin inhibits the reaction [the compound results in decreased succinate dehydrogenase activity], in Brain (PMID 31820278)
- the compound results in decreased succinate dehydrogenase activity, in Brain (PMID 31820278)
- Acetylcysteine inhibits the reaction [the compound results in increased superoxide anion generation], in Brain, Neurons, Cells, Cultured (PMID 21216964)
- the compound results in increased superoxide anion generation, in Brain, Neurons, Cells, Cultured (PMID 21216964)
- the compound results in increased superoxide anion generation, in Embryo, Mammalian, Fibroblasts (PMID 21216964)
- AGT protein promotes the reaction [the compound results in decreased superoxide dismutase activity], in Brain, Cell Line, Tumor (PMID 25446015)
- carbidopa, levodopa drug combination inhibits the reaction [the compound results in decreased superoxide dismutase activity], in Brain (PMID 31820278)
- CGP 42112A inhibits the reaction [AGT protein promotes the reaction [the compound results in decreased superoxide dismutase activity]], in Brain, Cell Line, Tumor (PMID 25446015)
- [Curcumin co-treated with Niacin co-treated with ZM 241385] inhibits the reaction [the compound results in decreased superoxide dismutase activity], in Brain (PMID 31820278)
- Curcumin inhibits the reaction [the compound results in decreased superoxide dismutase activity], in Cerebellum (PMID 31714633)
- Curcumin inhibits the reaction [the compound results in decreased superoxide dismutase activity], in Brain (PMID 31820278)
- Niacin inhibits the reaction [the compound results in decreased superoxide dismutase activity], in Brain (PMID 31820278)
- oleuropein inhibits the reaction [the compound results in decreased superoxide dismutase activity], in Mesencephalon (PMID 36774383)
- PD 123319 inhibits the reaction [CGP 42112A inhibits the reaction [AGT protein promotes the reaction [the compound results in decreased superoxide dismutase activity]]], in Brain, Cell Line, Tumor (PMID 25446015)
- the compound results in decreased superoxide dismutase activity, in Brain, Cell Line, Tumor (PMID 25446015)
- the compound results in decreased superoxide dismutase activity, in Cerebellum (PMID 31714633)
- the compound results in decreased superoxide dismutase activity, in Brain (PMID 31820278)
- the compound results in decreased superoxide dismutase activity, in Mesencephalon (PMID 36774383)
- ZM 241385 inhibits the reaction [the compound results in decreased superoxide dismutase activity], in Brain (PMID 31820278)
- the compound inhibits the reaction [Acetaminophen results in decreased urate metabolic process], in Blood (PMID 30099449)
- the compound inhibits the reaction [[Acetaminophen results in decreased urate metabolic process] which results in increased abundance of Urea], in Blood (PMID 30099449)
- the compound results in decreased visual perception, in Retinal Ganglion Cells (PMID 35163535)
- SARM1 protein affects the reaction [the compound results in decreased visual perception], in Retinal Ganglion Cells (PMID 35163535)
- Curcumin inhibits the reaction [the compound affects walking behavior], in Extremities (PMID 31714633)
- the compound affects walking behavior, in Extremities (PMID 31714633)
- the compound inhibits the reaction [[PDGFB protein binds to PDGFB protein] which results in increased wound healing, spreading of cells], in Aorta, Myocytes, Smooth Muscle, Cell Line, Transformed (PMID 30857887)
- the compound inhibits the reaction [TNF protein results in increased wound healing, spreading of cells], in Hepatocytes, Cell Line, Tumor (PMID 24316229)

Compound: Rotenone (MeSH D012402)
